A lipid-related gene of Arabidopsis thaliana (LIPID MAPS Proteome Database).

Summary: Encodes an inositol polyphosphate 5-phosphatase with phosphatase activity toward only Ins(1,4,5)P3. Induced in response to ABA and wounding treatments. Expressed in young seedlings and flowers, while no transcripts were detectable in maturated roots, stems, and rosette leaves Modulates the development of cotyledon veins through its regulation of auxin homeostasis. Involved in blue light light stimulated increase in cytosolic calcium ion.
GO function: inositol-1,4,5-trisphosphate 5-phosphatase activity (IDA)
GO process: auxin homeostasis (IMP); inositol phosphate dephosphorylation (IDA); phloem or xylem histogenesis (IMP); phosphatidylinositol dephosphorylation (IEA); response to abscisic acid (IMP); response to blue light (IMP); response to carbohydrate (IMP); response to nutrient (IMP); response to wounding (IEP); root development (IMP); sugar mediated signaling pathway (IMP)
GO component: nucleus (IDA)
Domains: Endonuclease/exonuclease/phosphatase; Inositol polyphosphate-related phosphatase; WD40/YVTN repeat-like-containing domain; WD40_repeat

The entry described above is 5PTASE13, Type I inositol-1,4,5-trisphosphate 5-phosphatase 13 (Arabidopsis thaliana).